Text mining of the figure suggests these Homo sapiens genes: OSR1, OSR2, BMP4, SOX2, WNT2B, WNT2, SFTPC

Caption: Model of the molecular pathway regulating Xenopus lung development. Osr1/Osr2 are key components of a molecular pathway regulating respiratory specification in Xenopus. Blue lines indicate relationships tested in this study and black lines indicate relationships predicted from published mouse studies.
Paper: Suppression of Bmp4 signaling by the zinc-finger repressors Osr1 and Osr2 is required for Wnt/β-catenin-mediated lung specification in Xenopus. Scott A. Rankin, et al. Development. 2012 Aug 15;139(16):3010-3020. PMC3403107, F8
Pathway figure: The molecular pathway regulating Xenopus lung development
